MNXR153575: N-formyl-L-kynurenine amidohydrolase

Reaction: H(+) (MNXM1) + formate (MNXM39) + L-kynurenine (MNXM733142) = N-formyl-L-kynurenine (MNXM727853) + H2O (WATER)
Mass and charge balanced.
Compounds:
- H(+) (MNXM1; mnx:PROTON), H, charge 1, SMILES [H+]
- formate (MNXM39; chebi:15740), CHO2, charge -1, SMILES [H]C(=O)[O-]
- L-kynurenine (MNXM733142; chebi:57959), C10H12N2O3, charge 0, SMILES NC1=CC=CC=C1C(=O)C[C@H]([NH3+])C(=O)[O-]
- N-formyl-L-kynurenine (MNXM727853; chebi:58629), C11H12N2O4, charge 0, SMILES [NH3+][C@@H](CC(=O)C1=CC=CC=C1NC=O)C(=O)[O-]
- H2O (WATER; mnx:WATER), H2O, charge 0, SMILES [H]O[H]
EC numbers: 3.5.1.9 (arylformamidase)

The same reaction in each source database:
- KEGG R01959 (N-formyl-L-kynurenine amidohydrolase): L-Formylkynurenine + H2O <=> Formate + L-Kynurenine
- MetaCyc ARYLFORMAMIDASE-RXN: N-formyl-L-kynurenine + H2O => L-kynurenine + formate + H+
- Rhea 13009: N-formyl-L-kynurenine + H2O = L-kynurenine + formate + H(+)
- SABIO-RK 2006: H2O + L-Formylkynurenine = Formate + L-Kynurenine
- ModelSEED rxn01437 (N-Formyl-L-kynurenine amidohydrolase; Arylformamidase; Kynurenine formamidase; R01959): H2O + N-Formylkynurenine = Formate + H+ + L-Kynurenine
- ModelSEED rxn19202 (formylkynureninase; ARYLFORMAMIDASE-RXN.c; aryl-formylamine amidohydrolase; arylformamidase; formamidase I; formamidase II; formylase; formylkynurenine formamidase; kynurenine formamidase): H2O + N-Formyl-L-kynurenine = Formate + H+ + Kynurenine
- ModelSEED rxn34212 (Arylformamidase; Kynurenine formamidase; N-Formyl-L-kynurenine amidohydrolase; R_FKYNHg): H2O + N-Formylkynurenine = Formate + H+ + L-Kynurenine
- ModelSEED rxn41825: H2O + N-Formyl-L-kynurenine = Formate + H+ + L-Kynurenine
- VMH FKYNH: Water + N-formyl-L-kynurenine => h + Formate + L-kynurenine
